Pathway figure: "hit and run" mechanism posits a potential role for H
Paper: Unveiling the gastric microbiota: implications for gastric carcinogenesis, immune responses, and clinical prospects. Zhiyi Liu, et al. J Exp Clin Cancer Res. 2024;43(NA). PMC11027554, F2
Possible Homo sapiens genes, matched automatically to the figure's text: SRC, CDH1, CTNNB1, ADAM17, BRCA1

Caption: The "hit and run" mechanism posits a potential role for H. pylori in gastric carcinogenesis. The virulence factor VacA is internalized upon binding to cell surface receptors on host cells. This interaction initiates cell vacuolation and the subsequent release of cytochrome c from mitochondria within the cells, ultimately leading to cytotoxicity and cell death. The virulence factor CagA is translocated into the host cell through the T4SS. CagA drives cell hyperproliferation through three key mechanisms: It is phosphorylated by Src kinase, leading to the activation of mitogenic signaling pathways. CagA triggers the activation of c-Met and initiates the PI3K/Akt signaling cascade. CagA interacts with E-cadherin, disrupting the E-cadherin/β-catenin complex, thereby activating the Wnt signaling pathway. These pathways converge to induce the accumulation of β-catenin, which in turn may facilitate the overexpression of pro-oncogenic genes. The inhibition of PAR1b by CagA induces BRCAness, leading to double-strand breaks in the host cell. And CagL induces the separation of ADAM17 from α5β1 integrins, which subsequently mediates the inhibition of H, K-ATPase expression through NF-κB inhibitory binding, resulting in hyposecretion of gastric acid. This hypochlorhydria triggers gastric dysbiosis. The genetic instability and dysbiosis may replace H. pylori in maintaining subsequent tumor phenotype and promoting tumor progression
